Regulator: ETV3 (ETS variant transcription factor 3)
Organism: Homo sapiens
Source: CollecTRI2
Regulator class: DNA-binding transcription factor
Content: signed links from curated resources and from text mining of abstracts (ExTRI2); counts in brackets are statements of an increase or a decrease

Activated targets (1):
- B4GALT1 (beta-1,4-galactosyltransferase 1): ExTRI2; PMID 26315939

Repressed targets (10):
- MMP13 (matrix metallopeptidase 13): ExTRI2 (0 up, 4 down); PMID 10913304
- DDX20 (DEAD-box helicase 20): SIGNOR (0 up, 3 down); PMID 22028472
- RELA (RELA proto-oncogene, NF-kB subunit): TRRUST; PMID 18025162
- CDK1 (cyclin dependent kinase 1): ExTRI2, GOA, NTNU Curated (0 up, 3 down); PMID 12007404, 17525531
- MYB (MYB proto-oncogene, transcription factor): GOA; PMID 12007404
- ETV3 (ETS variant transcription factor 3): SIGNOR (0 up, 3 down); PMID 22028471
- DUSP6 (dual specificity phosphatase 6): SIGNOR (0 up, 3 down); PMID 22028473
- MYC (MYC proto-oncogene, bHLH transcription factor): GOA; PMID 12007404
- NFKB1 (nuclear factor kappa B subunit 1): TRRUST, DoRothEA_A (0 up, 2 down); PMID 18025162
- MMP1 (matrix metallopeptidase 1): ExTRI2, TRRUST, NTNU Curated (0 up, 4 down); PMID 10913304

Targets with no sign in the literature, given a negative sign by the database's default rules (2):
- MAFB (MAF bZIP transcription factor B): ExTRI2; PMID 36543959
- ERF (ETS2 repressor factor): NTNU Curated; PMID 17525531
